Text mining of the figure suggests these Homo sapiens genes: TFRC, NRP2, GP2, CD63, LAMP1, NPL

Caption: Mammarenavirus life cycle. Mammarenavirus enter cells via receptor-mediated endocytosis (RME). There are some differences on the specific steps of the pathway used by different mammarenaviruses to reach the late endosome where the acidic environment triggers a pH-dependent fusion event between viral and cell membranes that releases the vRNP into the cytoplasm of the infected cells where viral RNA replication and gene transcription take place. Correct processing of GPC by the cellular signal peptidase and S1P protease is required for the formation of infectious progeny. The matrix Z protein plays critical roles mediating interactions between the vRNP and surface GP complex required for the formation of infectious progeny. Z is also the main driving force of mammarenavirus budding.
Paper: Human Pathogenic Arenaviruses (Arenaviridae). Sheli R. Radoshitzky, et al. Encyclopedia of Virology. 2019 :507-517. PMC7567487, Fig. 2
Pathway figure: Mammarenavirus life cycle
